Pathway figure: The Gluconeogenesis Pathway Is Involved in Maintenance of Enterohaemorrhagic Escherichia coli O157:H7 in Bovine Intestinal Content
Paper: The Gluconeogenesis Pathway Is Involved in Maintenance of Enterohaemorrhagic Escherichia coli O157:H7 in Bovine Intestinal Content. Yolande Bertin, et al. PLoS One. 2014;9(6):e98367. PMC4041753, F3

Caption: Genes up- and down-regulated in EHEC EDL933 incubated in BSIC compared to M9-Glc are shown in red and green respectively. The release of ammonia is indicated in blue. THF: tetrahydrofolate.
